Pathway figure: Roles of lectin pathway PRRs in multiple situations and important processes
Paper: Structural and functional diversity of collectins and ficolins and their relationship to disease. Mark Howard, et al. Semin Immunopathol. 2018;40(1):75-85. PMC5794833, Fig. 1
Possible Homo sapiens genes, matched automatically to the figure's text: C3, MASP1, LTA

Caption: Roles of lectin pathway PRRs in multiple situations and important processes. Upon presentation of a number of different situations; cell stress, bacterial, viral or fungal invasion and apoptotic cells, the PRRs of the lectin pathway bind to substrates and through MASPs cause lectin pathway mediated cleavage of C3. This stimulates inflammation, enhances antigen presentation and T and B cell responses, opsonisation, parenchymal injury and cell death. In addition, PRRs of the lectin pathway have roles in the clotting cascade and MASPs themselves can aid in the regulation of certain cellular and developmental pathways. PRR pattern recognition receptor, LP lectin pathway, MASP MBL-associated serine protease, Ag antigen, LTA lipoteichoic acid. Note that the binding ligand for CL-11 on mammalian cells is represented as a monosaccharide, when in reality it forms part of complex polysaccharides
